Metabolic pathway of sialic acids in mammalian cells
Biological Functions and Analytical Strategies of Sialic Acids in Tumor. Xiaoman Zhou, et al. Cells. 2020 Feb;9(2):273. PMC7072699, F1

The metabolic pathway of sialic acids in mammalian cells.

Text mining of the figure suggests these Homo sapiens genes: GNE, NANS, NEU1, NANP, NEU2, NEU3, CMAS, NEU4, SLC35A1
